Transcriptional regulator GadE (gadE, b3512, UniProt P63204)

Organism: Escherichia coli K-12 MG1655
General function: transcription, DNA-templated
Specific function: Regulates the expression of several genes involved in acid resistance. Required for the expression of gadA and gadBC, among others, regardless of media or growth conditions. Binds directly to the 20 bp GAD box found in the control regions of both loci.

Gene Ontology
Function: DNA binding; regulation of transcription, DNA-templated; sequence-specific DNA binding transcription factor activity; transcription, DNA-templated